Caption: A Model for Cell Death Signaling in Arabidopsis Protoplasts.Weak and strong SA signals are denoted by smaller and larger letters, respectively. As alternatives to the light-dependent PAL-mediated generation of SA shown in the model, SA might be produced from SA β-glucoside through a pathway independent of PAL and light, and the primary role of light in PCD may be to generate ROS rather than to activate the transcription of PAL genes. See text for details.
Paper: Fumonisin B1–Induced Cell Death in Arabidopsis Protoplasts Requires Jasmonate-, Ethylene-, and Salicylate-Dependent Signaling Pathways. Tsuneaki Asai, et al. Plant Cell. 2000 Oct;12(10):1823-1836. PMC149122, F7
Pathway figure: A Model for Cell Death Signaling in Arabidopsis Protoplasts.Weak and strong SA signals are denoted by smaller and larger letters, respectively
